Organism: Salmonella typhimurium (strain LT2 / SGSC1412 / ATCC 700720)

Sub-pathway: D-xylulose 5-phosphate from L-arabinose (bacterial route)
Step 1 of 3: L-arabinose isomerase, gene araA (STM0102), UniProt P06189, EC 5.3.1.4
  beta-L-arabinopyranose = L-ribulose [RHEA:14821]
  Cofactors: Mn(2+)
  Evidence for the pathway: by sequence model
Step 2 of 3: Ribulokinase, gene araB (STM0103), UniProt P06188, EC 2.7.1.16
  D-ribulose + ATP = D-ribulose 5-phosphate + ADP + H(+) [RHEA:17601]
  L-ribulose + ATP = L-ribulose 5-phosphate + ADP + H(+) [RHEA:22072]
  Evidence for the pathway: by sequence model
Step 3 of 3: L-ribulose-5-phosphate 4-epimerase, gene araD (STM0101), UniProt P06190, EC 5.1.3.4
  L-ribulose 5-phosphate = D-xylulose 5-phosphate [RHEA:22368]
  Cofactors: Zn(2+)
  Function: Involved in the degradation of L-arabinose. Catalyzes the interconversion of L-ribulose 5-phosphate (LRu5P) and D-xylulose 5-phosphate (D-Xu5P) via a retroaldol/aldol mechanism (carbon-carbon bond cleavage analogous to a class II aldolase reaction).
  Evidence for the pathway: by sequence model

Pathway: L-arabinose degradation via L-ribulose (carbohydrate degradation) in Salmonella typhimurium (strain LT2 / SGSC1412 / ATCC 700720).
